A compound

[Properties]
Formula: C35H46N4O4S
Exact mass: 618.3240
Mol weight: 618.83

Name of this compound: BILA 2185BS
KEGG compound C15657

[Cross-references]
CAS: 154612-58-5
PubChem: 17396646
ChEBI: 80008
NIKKAJI: J728.854I
